Etfrf1 (MGI:MGI:1914886)
Organism: Mus musculus
Type: Gene Ontology causal activity model

Annotated activities:
- Etfrf1 has no recorded molecular function [GO_REF:0000015]
Other statements:
- Etfrf1 (located in mitochondrion) [PMID 18614015]